# hsa-miR-1273g-5p

Organism: Homo sapiens
Source: miRTarBase
Content: experimentally tested microRNA to target interactions; genes are those of the organism named

Weak evidence from HITS-CLIP, PMID 19536157 (4):
- CREB5 (cAMP responsive element binding protein 5)
- MIMS1 (mitochondrial inner membrane structural 1)
- STARD8 (StAR related lipid transfer domain containing 8)
- VHLL (VHL like)

Weak evidence from HITS-CLIP, PMID 21572407 (1):
- NWD1 (NACHT and WD repeat domain containing 1)

Weak evidence from HITS-CLIP, PMID 23313552 (2):
- FKBP15 (FKBP prolyl isomerase family member 15)
- GPRC5A (G protein-coupled receptor class C group 5 member A)

Weak evidence from HITS-CLIP, PMID 23706177 (1):
- RFC2 (replication factor C subunit 2)

Weak evidence from HITS-CLIP, PMID 23824327 (9):
- BCL7A (BAF chromatin remodeling complex subunit BCL7A)
- BROX (BRO1 domain and CAAX motif containing)
- PDGFA (platelet derived growth factor subunit A)
- POU2F1 (POU class 2 homeobox 1)
- PRKX (protein kinase cAMP-dependent X-linked catalytic subunit)
- SLC7A6OS (solute carrier family 7 member 6 opposite strand)
- TNFRSF12A (TNF receptor superfamily member 12A)
- WIPF2 (WAS/WASL interacting protein family member 2)
- ZNF28 (zinc finger protein 28)

Weak evidence from HITS-CLIP, PMID 24906430 (2):
- SSX2 (SSX family member 2)
- SSX2B (SSX family member 2B)

Weak evidence from HITS-CLIP, PMID 27418678 (2):
- CACNA1A (calcium voltage-gated channel subunit alpha1 A)
- XRRA1 (X-ray radiation resistance associated 1)

Weak evidence from HITS-CLIP, PMID 28735896 (1):
SNW1

Weak evidence from PAR-CLIP, PMID 20371350 (3):
BTG2, EXOC8, TBC1D13

Weak evidence from PAR-CLIP, PMID 21572407 (8):
- SAE1 (SUMO1 activating enzyme subunit 1)
- LIN28B (lin-28 RNA binding posttranscriptional regulator B)
- GINS4 (GINS complex subunit 4)
- GLRX5 (glutaredoxin 5)
- SHMT1 (serine hydroxymethyltransferase 1)
- ISG20L2 (interferon stimulated exonuclease gene 20 like 2)
- GOLIM4 (golgi integral membrane protein 4)
- NUTF2 (nuclear transport factor 2)

Weak evidence from PAR-CLIP, PMID 22012620 (1):
ZNF256

Weak evidence from PAR-CLIP, PMID 22100165 (3):
- MTHFD1 (methylenetetrahydrofolate dehydrogenase, cyclohydrolase and formyltetrahydrofolate synthetase 1)
- SSH3 (slingshot protein phosphatase 3)
- VAMP3 (vesicle associated membrane protein 3)

Weak evidence from PAR-CLIP, PMID 23446348 (4):
- CD38 (CD38 molecule)
- COX20 (cytochrome c oxidase assembly factor COX20)
- DOCK4 (dedicator of cytokinesis 4)
- H3C4 (H3 clustered histone 4)

Weak evidence from PAR-CLIP, PMID 23592263 (12):
- CALU (calumenin)
- CIAPIN1 (cytokine induced apoptosis inhibitor 1)
- FXR1 (FMR1 autosomal homolog 1)
- NDUFA2 (NADH:ubiquinone oxidoreductase subunit A2)
- POLR2D (RNA polymerase II subunit D)
- RAB30 (RAB30, member RAS oncogene family)
- RGL2 (ral guanine nucleotide dissociation stimulator like 2)
- RPUSD2 (RNA pseudouridine synthase domain containing 2)
- RUBCN (rubicon autophagy regulator)
- SINHCAF (SIN3-HDAC complex associated factor)
- SOX4 (SRY-box transcription factor 4)
- UBE2F (ubiquitin conjugating enzyme E2 F (putative))

Weak evidence from PAR-CLIP, PMID 24398324 (3):
PFN1 PTBP2 SMCR8

Weak evidence from PAR-CLIP, PMID 26701625 (4):
- SGMS1 (sphingomyelin synthase 1)
- GANAB (glucosidase II alpha subunit)
- PHLDA1 (pleckstrin homology like domain family A member 1)
- JUNB (JunB proto-oncogene, AP-1 transcription factor subunit)

Weak evidence from PAR-CLIP, PMID 27292025 (2):
- CAPZA1 (capping actin protein of muscle Z-line subunit alpha 1)
- ZDHHC9 (zDHHC palmitoyltransferase 9)
